1,2-dichlorobenzene degradation (MetaCyc pathway; reactions matched in BKMS-react)

1. 1,2-dichlorobenzene + dioxygen + NADH + H+ = (1R,2S)-3,4-dichlorocyclohexa-3,5-diene-1,2-diol + NAD+
   enzyme: chlorobenzene dioxygenase (EC 1.14.12.26)
   note: natural substrates
   ids: MetaCyc RXN-9878
2. (1R,2S)-3,4-dichlorocyclohexa-3,5-diene-1,2-diol + NAD+ = 4,5-dichlorobenzene-1,2-diol + NADH + H+
   enzyme: chlorobenzene dihydrodiol dehydrogenase (EC 1.3.1.119)
   note: natural substrates
   ids: MetaCyc RXN-9879
Gene names in square brackets are Swiss-Prot proteins with that EC number.